Riboflavin metabolism (KEGG pathway)

24 reactions in ModelSEED biochemistry, ordered through shared intermediates.

1. 3 H2O + GTP => PPi + Formate + 2 H+ + 2,5-Diamino-6-(5'-phosphoribosylamino)-4-pyrimidineone
  GTP 7,8-8,9-dihydrolase (diphosphate-forming), rxn00300; EC 3.5.4.25
2. H2O + H+ + 2,5-Diamino-6-(5'-phosphoribosylamino)-4-pyrimidineone => NH3 + 5-Amino-6--5-phosphoribosylaminouracil
  2,5-Diamino-6-hydroxy-4-(5-phosphoribosylamino)-pyrimidine 2-aminohydrolase, rxn02475; EC 3.5.4.26
3. NADP + 5-Amino-6--5-phosphoribitylaminouracil <=> NADPH + H+ + 5-Amino-6--5-phosphoribosylaminouracil
  5-amino-6-(5-phosphoribitylamino)uracil:NADP+ 1'-oxidoreductase, rxn02474; EC 1.1.1.193; dG'0 8.0 +/- 0.4 kcal/mol (eQuilibrator)
4. NAD + FMNH2 <=> NADH + FMN + H+
  FMNH2:NAD+ oxidoreductase, rxn03974; EC 1.5.1.-, 1.5.1.29, 1.5.1.39, 1.5.1.41, 1.5.1.42
5. ATP + FMN + H+ <=> PPi + FAD
  ATP:FMN adenylyltransferase, rxn00122; EC 2.7.7.2
6. H2O + FAD => AMP + FMN + 2 H+
  FAD nucleotidohydrolase, rxn00121; EC 3.6.1.18, 3.6.1.9
7. H2O + FMN => Phosphate + Riboflavin
  riboflavin-5-phosphate phosphohydrolase (acid optimum), rxn00391; EC 3.1.3.-, 3.1.3.102, 3.1.3.2; dG'0 -11.2 +/- 0.8 kcal/mol (eQuilibrator)
8. ATP + Riboflavin <=> ADP + FMN + H+
  ATP:riboflavin 5'-phosphotransferase, rxn00392; EC 2.7.1.26; dG'0 4.9 +/- 0.8 kcal/mol (eQuilibrator)
9. NADP + FMNH2 <=> NADPH + FMN + H+
  FMNH2:NADP+ oxidoreductase, rxn03975; EC 1.5.1.-, 1.5.1.29, 1.5.1.38, 1.5.1.39
10. CTP + Riboflavin <=> FMN + H+ + CDP
  CTP:riboflavin 5'-phosphotransferase, rxn14039; EC 2.7.1.161
11. H2O + 5-Amino-6--5-phosphoribitylaminouracil => Phosphate + 4--1-D-Ribitylamino-5-aminouracil
  R07280, rxn05039; EC 3.1.3.-, 3.1.3.104; dG'0 -3.6 +/- 0.3 kcal/mol (eQuilibrator)
12. 4--1-D-Ribitylamino-5-aminouracil + 3-4-dihydroxy-2-butanone4-phosphate => 2 H2O + Phosphate + 6-7-Dimethyl-8--1-D-ribityllumazine
  5-amino-6-(D-ribitylamino)uracil butanedionetransferase, rxn03080; EC 2.5.1.78
13. 2 6-7-Dimethyl-8--1-D-ribityllumazine => Riboflavin + 4--1-D-Ribitylamino-5-aminouracil
  6,7-Dimethyl-8-(1-D-ribityl)lumazine:6,7-dimethyl-8-(1-D-ribityl)lumazine 2,3-butanediyltransferase, rxn00048; EC 2.5.1.9
14. H2O + Riboflavin <=> H+ + Ribitol + Lumichrome
  Riboflavin hydrolase, rxn01271; EC 3.5.99.1
15. D-Ribulose5-phosphate => Formate + H+ + 3-4-dihydroxy-2-butanone4-phosphate
  D-ribulose 5-phosphate formate-lyase (L-3,4-dihydroxybutan-2-one 4-phosphate-forming), rxn05040; EC 4.1.99.12; dG'0 -18.8 +/- 0.6 kcal/mol (eQuilibrator)
16. 3 H2O + GTP => 2 Phosphate + 2 H+ + 2-Amino-5-formylamino-6-(5-phosphoribosylamino)pyrimidin-4(3H)-one
  GTP 8,9-hydrolase (phosphate-forming), rxn05058; EC 3.5.4.29
17. H2O + 2-Amino-5-formylamino-6-(5-phosphoribosylamino)pyrimidin-4(3H)-one <=> Formate + H+ + 2,5-Diamino-6-(5'-phosphoribosylamino)-4-pyrimidineone
  2-amino-5-formylamino-6-(5-phospho-D-ribosylamino)pyrimidin-4(3H)-one amidohydrolase, rxn16215; EC 3.5.1.102
18. NADH + H+ + 2,5-Diamino-6-(5'-phosphoribosylamino)-4-pyrimidineone <=> NAD + 2,5-diamino-6-ribitylamino-4(3H)-pyrimidinone 5'-phosphate
  2,5-diamino-6-(5-phospho-D-ribitylamino)pyrimidin-4(3H)-one:NAD+ 1'-oxidoreductase, rxn10504; EC 1.1.1.302; dG'0 -8.0 +/- 0.4 kcal/mol (eQuilibrator)
19. NADPH + H+ + 2,5-Diamino-6-(5'-phosphoribosylamino)-4-pyrimidineone <=> NADP + 2,5-diamino-6-ribitylamino-4(3H)-pyrimidinone 5'-phosphate
  2,5-diamino-6-(5-phospho-D-ribitylamino)pyrimidin-4(3H)-one:NADP+ 1'-oxidoreductase, rxn10505; EC 1.1.1.302; dG'0 -8.0 +/- 0.4 kcal/mol (eQuilibrator)
20. NH3 + 5-Amino-6--5-phosphoribitylaminouracil => H2O + H+ + 2,5-diamino-6-ribitylamino-4(3H)-pyrimidinone 5'-phosphate
  2,5-diamino-6-ribitylamino-4(3H)-pyrimidinone 5'-phosphate deaminase, rxn10506; EC 3.5.4.-
21. O2 + FMNH2 => H2O + D-Erythrose4-phosphate + Dimethylbenzimidazole
  R09083, rxn15951; EC 1.13.11.79, 1.14.99.40
22. O2 + 2 Quinol => 2 H2O + 2 Chinone
  Hydroquinone:oxygen oxidoreductase, rxn01699; EC 1.14.18.1
23. Chinone + 6-7-Dimethyl-8--1-D-ribityllumazine => Quinol + 7-Hydroxy-6-methyl-8-ribityl lumazine
  R04458, rxn03081
24. NADPH + FAD + H+ <=> NADP + FADH2
  FADH2:NADP+ oxidoreductase, rxn08459; EC 1.5.1.30, 1.5.1.45; dG'0 5.8 +/- 2.1 kcal/mol (dGPredictor)